Organism: Salmonella newport (strain SL254)

Member: Acyl carrier protein, gene acpP (SNSL254_A1295), UniProt B4T328
  Location: Cytoplasm
  Function: Carrier of the growing fatty acid chain in fatty acid biosynthesis.
  Evidence for the pathway: by sequence model
Member: 3-hydroxydecanoyl-[acyl-carrier-protein] dehydratase, gene fabA (SNSL254_A1108), UniProt B4T1Z7, EC 4.2.1.59, 5.3.3.14
  a (3R)-hydroxyacyl-[ACP] = a (2E)-enoyl-[ACP] + H2O [RHEA:13097]
  (3R)-hydroxydecanoyl-[ACP] = (2E)-decenoyl-[ACP] + H2O [RHEA:41860]
  (2E)-decenoyl-[ACP] = (3Z)-decenoyl-[ACP] [RHEA:23568]
  Location: Cytoplasm
  Evidence for the pathway: by sequence model

Pathway: fatty acid biosynthesis (lipid metabolism) in Salmonella newport (strain SL254).
